Arginase-1 (ARG1, UniProt P05089)

Organism: Homo sapiens
Cofactors: 2 Manganese
EC: 3.5.3.1
Copies in the complex: 3

Reactions catalysed:
L-Arginine + Water => Ornithine + Urea